PLPBP (Homo sapiens): relations recorded in Comparative Toxicogenomics Database
This database curates links between chemicals and genes. Its gene-to-gene pairs are inferred by rule, often only because both genes are linked to the same chemical, so the cited papers may not show a direct effect.

PLPBP has its expression controlled by FGF2 [PMID 37664457].
PLPBP has its state changed by OGA.
PLPBP is affected by 2-methylcholine [PMID 21179406]; 4,4'-sulfonyldiphenol [PMID 34186270]; CGP 52608 [PMID 28238834]; Copper [PMID 24690739]; Cuprizon [PMID 34122009]; Resveratrol [PMID 23557933]; Zinc deficiency [PMID 18356318]; aflatoxin B1 [PMID 27153756]; all-trans-retinoic acid [PMID 16054129, 21934132, 33167477]; aristolochic acid A [PMID 33212167]; benzo[a]pyrene diol epoxide I [PMID 19150397, 20018196]; bisphenol A [PMID 37567409]; cannabidiol [PMID 34122009]; copper(II) sulfate [PMID 19549813]; disulfiram [PMID 24690739]; enzyme inhibitor [PMID 23301498]; haloperidol [PMID 34122009]; hydrogen peroxide [PMID 21179406]; ivermectin [PMID 32959892]; lead(0) [PMID 19921347]; quercetin [PMID 21632981]; quinoline [PMID 18645022].
PLPBP is in a complex with RORA.